Complex: TAP42-RRD2-PPH22 phosphatase complex
Organism: Saccharomyces cerevisiae S288C
Complex Portal accession: CPX-1382

A serine/threonine protein phosphatase complex that plays a major role in TOR1/2 (P35169/P32600)-mediated signaling and gene expression. Rapamycin causes release of the phosphatase-RRD dimer from TAP42.

Properties: By similarity, the core enzyme of PP2A comprises a catalytic subunit, the C-subunit (PP2Ac), and a scaffolding protein, the A subunit. The substrate specificity of PP2A as well as its intracellular localization are defined by an array of distinct groups of B-type regulatory subunits that bind to the AC dimeric core to form a variety of heterotrimeric complexes.

Gene Ontology: protein serine/threonine phosphatase activity (GO:0004722); TOR signaling (GO:0031929); protein phosphatase type 2A complex (GO:0000159)

Components:
- manganese(2+) (CHEBI:29035), 2 copies
- PPH22 (Serine/threonine-protein phosphatase PP2A-2 catalytic subunit, UniProt P23595), 1 copy
- TAP42 (Type 2A phosphatase-associated protein 42, UniProt Q04372)
- RRD2 (Serine/threonine-protein phosphatase 2A activator 2, UniProt Q12461)

EC: 3.1.3.16
Evidence: biological system reconstruction evidence based on paralogy evidence used in manual assertion (ECO:0005546)